Phospholipid metabolism in Wolinella succinogenes (strain ATCC 29543 / DSM 1740 / CCUG 13145 / JCM 31913 / LMG 7466 / NCTC 11488 / FDC 602W) (Vibrio succinogenes)

Class: Lipid metabolism

Member: Phosphate acyltransferase, gene plsX (WS1989), UniProt Q7M7Z4, EC 2.3.1.274
  a fatty acyl-[ACP] + phosphate = an acyl phosphate + holo-[ACP] [RHEA:42292]
  Location: Cytoplasm
  Function: Catalyzes the reversible formation of acyl-phosphate (acyl-PO(4)) from acyl-[acyl-carrier-protein] (acyl-ACP). This enzyme utilizes acyl-ACP as fatty acyl donor, but not acyl-CoA.
  Evidence for the pathway: by sequence model
Member: Glycerol-3-phosphate acyltransferase, gene plsY (WS0004), UniProt Q7MAV0, EC 2.3.1.275
  an acyl phosphate + sn-glycerol 3-phosphate = a 1-acyl-sn-glycero-3-phosphate + phosphate [RHEA:34075]
  Location: Cell inner membrane; Multi-pass membrane protein
  Evidence for the pathway: by sequence model
